UMP biosynthesis via salvage pathway in Yersinia pestis bv. Antiqua (strain Antiqua)

Class: Pyrimidine metabolism

Sub-pathway: UMP from uracil
Step 1 of 1: Uracil phosphoribosyltransferase, gene upp (YPA_2264), UniProt Q1C5P3, EC 2.4.2.9
  UMP + diphosphate = 5-phospho-alpha-D-ribose 1-diphosphate + uracil [RHEA:13017]
  Cofactors: Mg(2+)
  Regulation: Allosterically activated by GTP.
  Evidence for the pathway: by sequence model

Sub-pathway: UMP from uridine
Step 1 of 1: Uridine kinase, gene udk (YPA_0818), UniProt Q1C9T6, EC 2.7.1.48
  uridine + ATP = UMP + ADP + H(+) [RHEA:16825]
  cytidine + ATP = CMP + ADP + H(+) [RHEA:24674]
  Location: Cytoplasm
  Evidence for the pathway: by sequence model
